# Urelumab (USAN/INN)
KEGG drug D09984

[Properties]
Type: Peptide Monoclonal antibody
Sequence: (Heavy chain) QVQLQQWGAG LLKPSETLSL TCAVYGGSFS GYYWSWIRQS PEKGLEWIGE INHGGYVTYN PSLESRVTIS VDTSKNQFSL KLSSVTAADT AVYYCARDYG PGNYDWYFDL WGRGTLVTVS SASTKGPSVF PLAPCSRSTS ESTAALGCLV KDYFPEPVTV SWNSGALTSG VHTFPAVLQS SGLYSLSSVV TVPSSSLGTK TYTCNVDHKP SNTKVDKRVE SKYGPPCPPC PAPEFLGGPS VFLFPPKPKD TLMISRTPEV TCVVVDVSQE DPEVQFNWYV DGVEVHNAKT KPREEQFNST YRVVSVLTVL HQDWLNGKEY KCKVSNKGLP SSIEKTISKA KGQPREPQVY TLPPSQEEMT KNQVSLTCLV KGFYPSDIAV EWESNGQPEN NYKTTPPVLD SDGSFFLYSR LTVDKSRWQE GNVFSCSVMH EALHNHYTQK SLSLSLGK (Light chain) EIVLTQSPAT LSLSPGERAT LSCRASQSVS SYLAWYQQKP GQAPRLLIYD ASNRATGIPA RFSGSGSGTD FTLTISSLEP EDFAVYYCQQ RSNWPPALTF CGGTKVEIKR TVAAPSVFIF PPSDEQLKSG TASVVCLLNN FYPREAKVQW KVDNALQSGN SQESVTEQDS KDSTYSLSST LTLSKADYEK HKVYACEVTH QGLSSPVTKS FNRGEC (Disulfide bridge: H22-H95, H148-H204, H262-H322, H368-H426, H227-H'227, H230-H'230, L23-L88, L136-L196, H135-L216)

[Efficacy]
Antineoplastic, Anti-CD137 antibody

[Targets]
TNFRSF9 (CD137)

[Pathways of the targets]
Cytokine-cytokine receptor interaction (hsa04060)

[Classification]
Target-based classification of drugs > Signaling molecules and receptors > Cytokine receptors > Tumor necrosis factor receptors > TNFRSF9 (CD137)

[Comment]
Treatment of cancer, solid tumors

[Cross-references]
CAS: 934823-49-1
PubChem: 135626705
